Pathway: lipid IV(A) biosynthesis
Organism: Brucella melitensis biotype 1 (strain ATCC 23456 / CCUG 17765 / NCTC 10094 / 16M)

Class: Glycolipid biosynthesis

Sub-pathway: lipid IV(A) from (3R)-3-hydroxytetradecanoyl-[acyl-carrier-protein] and UDP-N-acetyl-alpha-D-glucosamine
Step 1 of 6: Acyl-[acyl-carrier-protein]--UDP-N-acetylglucosamine O-acyltransferase, gene lpxA (BMEI0833), UniProt P65320, EC 2.3.1.129
  a (3R)-hydroxyacyl-[ACP] + UDP-N-acetyl-alpha-D-glucosamine = a UDP-3-O-[(3R)-3-hydroxyacyl]-N-acetyl-alpha-D-glucosamine + holo-[ACP] [RHEA:67812]
  Location: Cytoplasm
  Function: Involved in the biosynthesis of lipid A, a phosphorylated glycolipid that anchors the lipopolysaccharide to the outer membrane of the cell.
  Evidence for the pathway: by sequence model
Step 2 of 6: UDP-3-O-acyl-N-acetylglucosamine deacetylase, gene lpxC (BMEI0586), UniProt Q8YI59, EC 3.5.1.108
  a UDP-3-O-[(3R)-3-hydroxyacyl]-N-acetyl-alpha-D-glucosamine + H2O = a UDP-3-O-[(3R)-3-hydroxyacyl]-alpha-D-glucosamine + acetate [RHEA:67816]
  Cofactors: Zn(2+)
  Evidence for the pathway: by sequence model
Step 6 of 6: Tetraacyldisaccharide 4'-kinase, gene lpxK (BMEII1028), UniProt P65325, EC 2.7.1.130
  a lipid A disaccharide + ATP = a lipid IVA + ADP + H(+) [RHEA:67840]
  Function: Transfers the gamma-phosphate of ATP to the 4'-position of a tetraacyldisaccharide 1-phosphate intermediate (termed DS-1-P) to form tetraacyldisaccharide 1,4'-bis-phosphate (lipid IVA).
  Evidence for the pathway: by sequence model
